Pathway figure: Regulatory network for PACAP-responsive genes
Paper: Pituitary Adenylate Cyclase-Activating Polypeptide (PACAP) Impairs the Regulation of Apoptosis in Megakaryocytes by Activating NF-κB: a Proteomic Study. Michela Di Michele, et al. Mol Cell Proteomics. 2012 Jan;11(1):M111.007625. PMC3270095, F4
Automatic matches of the figure's words to Homo sapiens gene names (unchecked): HSPB1, KLF4, ATF4, FOS, ELL2, PVR, BTG2

Caption: Regulatory network for PACAP-responsive genes. PACAP-regulated transcripts or proteins common to CHRF, PC12 and chromaffin primary sympathetic neuronal cells, ciliary ganglion neurons or PACAP knock out and wild-type mice (listed in ) were used as input for analysis of regulatory networks using IPA. The pathway showed is the highest-ranked network (score = 59). Abbreviations: Akt: Protein Kinase B; ATF4: activating transcription factor 4 (tax-responsive enhancer element B67); ATF4: activating transcription factor 4 (tax-responsive enhancer element B67); BTG2: BTG family, member 2; Caspase: caspase-1; Cbp: carboxypeptidase B1; Cdc2: cell cycle controller CDC2; Creb: Creb protein; DUSP1: dual specificity phosphatase 1; EGR1: early growth response 1; ELL2: elongation factor, RNA polymerase II, 2; ERRFI1: ERBB receptor feedback inhibitor 1; EZR: ezrin; FABP5: fatty acid binding protein 5 (psoriasis-associated); FOS: FBJ murine osteosarcoma viral oncogene homolog; FOSL1: FOS-like antigen 1; FOSL2: FOS-like antigen 2; FSH: follitropin; GADD45A: growth arrest and DNA-damage-inducible, alpha; GADD45G: growth arrest and DNA-damage-inducible, gamma; hCG: CG, Chorionic Gonadotropin; Hsp27: heat shock 27kDa protein; Hsp90: heat shock 90kDa protein; HSPB1: heat shock 27kDa protein 1; HSPB8: heat shock 22kDa protein 8; ID3: inhibitor of DNA binding 3, dominant negative helix-loop-helix protein; IER3: immediate early response 3; IL1: Interleukin 1; KLF4: Kruppel-like factor 4 (gut); LDL: Beta Lipoprotein, low density lipoprotein; LGALS3: lectin, galactoside-binding, soluble, 3; Lh: Luteinizing hormone; MAPKAPK2: mitogen-activated protein kinase-activated protein kinase 2; MCL1: myeloid cell leukemia sequence 1 (BCL2-related); Mek: mitogen-activated protein kinase kinase; NGF: nerve growth factor; NR4A1: nuclear receptor subfamily 4, group A, member 1; ODC1: ornithine decarboxylase 1; Pdgf: Platelet-Derived Growth Factor; PDGF BB: Pdgfb dimer; PI3K: Pi 3-kinase; Pkc(s): Protein kinase c; PLAT: plasminogen activator, tissue; PLK2: polo-like kinase 2 (Drosophila); PP2A: Protein Phosphatase Type2a; PVR: poliovirus receptor; RGS2: regulator of G-protein signaling 2, 24kDa; RHOB: ras homolog gene family, member B; Sapk: Stress-responsive protein kinase; STAT3: signal transducer and activator of transcription 3 (acute-phase response factor); TCR: T cell receptor, TCR protein; VGF: VGF nerve growth factor inducible.
